F12 (coagulation factor XII)
Homo sapiens, UbiBrowser, known E3 ligase substrates

E3 family: Other

Substrates (1):
- HIF1A (hypoxia inducible factor 1 subunit alpha): PMID 18838541
